Decreased, PPARalpha transactivation of gene expression
Key event 858, AOP-Wiki

Level of organisation: Molecular
Cell type: eukaryotic cell
Component: process receptor transactivation (GO:0035624), object peroxisome proliferator-activated receptor alpha (PR:000013056), action decreased
Upstream events: stabilization, PPAR alpha co-repressor
Downstream events: Fatty Acid Beta Oxidation, Decreased; Decreased, Ketogenesis (production of ketone bodies)
Taxa (evidence): Homo sapiens (high), Mus musculus (high)
Life stages: Not Otherwise Specified
Sex: Male (high), Female (high)

Part of:
- Antagonist binding to PPARα leading to body-weight loss (AOP 6, as key event)

How it works:
PPARα acts as a nuclear signaling element that controls the transcription of a variety of genes involved in lipid catabolism and energy production pathways (Desvergne and Wahli 1999, Kersten 2014). Fatty acids serve as the natural ligands that stimulate PPARα nuclear signaling where the fatty acids (likely in association with fatty acid binding proteins) bind to the ligand binding domain of PPARα along with co-activators to the PPARα regulatory complex at promoter regions of PPARα-regulated genes (termed PPAR response elements, PPREs) initiating the transcription of genes that metabolize the fatty acids (Ahmed et al 2007, Wolfrum et al. 2001, Desvergne and Wahli 1999, Kersten 2014, Xu et al 2001, Janssen et al 2015).
Specifically, PPARα contains both a ligand-binding domain that binds fatty acids and a DNA-binding domain that initiates binding to PPREs in the promoter regions of PPARα-regulated genes (Ahmed et al 2007, Hihi et al 2002). Binding of the fatty acid ligands to PPARα facilitates heterodimeric binding with another ligand-activated nuclear receptor, the retinoid X receptor (RXR), forming an activated PPAR-RXR transcriptional regulator complex (DiRenzo et al 1997, Ahmed et al 2007). PPAR competes for binding to RXR with retinoic acid receptors (RARs) where the RAR/RXR heterodimer inhibits transcription of genes downstream of PPREs (DiRenzo et al 1997). Transcriptional regulation activity of the PPAR/RXR complex is also influenced by the binding and release of accessory molecules that act as coactivators such as steroid receptor co-activator 1 (SRC-1) or as corepressors such as nuclear receptor corepressor (N-CoR, DiRenzo et al 1997, Ahmed et al 2007, Xu et al 2002, Liu et al 2008). Such binding of the co-repressor N-CoR to the PPARα/RXRα complex has been demonstrated to inhibit transcriptional transactivation (Xu et al 2002, Liu et al 2008). The exact mechanisms by which the PPAR/RXR complex facilitate transcription are still not well understood. It has been observed that RXR contains a highly conserved motif at the C-terminal end of the ligand-binding domain known as activating function 2 (AF2) which undergoes conformational changes allowing interaction with coactivators / corepressors, the former of which is hypothesized to recruit the components of the transcriptional machinery necessary to transcribe the downstream gene (DiRenzo et al 1997). Even the basal transcriptional machinery itself is recognized to vary across cell types and the prototypical preinitiation complex (PIC) is inherently highly flexible, confirmationally diverse including multi-faceted interactions of activators, core promotion factors, the RNA polymerase II enzyme, elongation factors, and chromatin remodeling complexes all combined at the promoter to facilitate gene transcription (Levine et al 2014). Additionally, recent transcriptomic research coupling transcriptomic expression and chromatin immunoprecipitation (ChIP) sequencing to identify PPARα binding to PPREs suggests PPARα may exert transcriptional regulation beyond its direct genomic targets via secondary signaling networks including various kinases (McMullen et al 2014). Given the current KE (KE2, PPARalpha transactivation of gene expression, Decreased), a variety of upstream influences may impair the function of the PPARα-RXRα heterodimer and/or affect coactivator / corepressor binding leading to decreased PIC competence resulting in impaired transcription of downstream genes as well as secondary signaling networks.
PPARα regulates expression of genes encoding nearly every enzymatic step of fatty acid catabolism including fatty acid uptake into cells, fatty acid activation to acyl-CoAs, and the release of cellular energy from fatty acids through the oxidative breakdown of acyl-CoAs to acetyl-CoA, and in starvation conditions, the repackaging of Acetyl-CoA substrates into ketone bodies via ketogenesis pathways (Kersten 2014, Desvergne and Wahli 1999, Evans et al 2004). A pathway-level schematic for PPARα transactivation is illustrated in KEGG Pathway map03320 providing the specific gene targets and associated functional responses that are transcriptionally regulated by PPARα. It should be noted that there are species-specific differences in PPARα transactivation of gene expression among mice and humans which are explained in the “Evidence Supporting Taxonomic Applicability” section, below.

How it is measured or detected:
X-ray crystallography was used to describe the ligand binding domain (fatty acid binding domain) of PPARα and demonstrate the binding complex of PPARα, the artificial ligand (GW6471), and the co-repressor silencing mediator for retinoid and thyroid hormone receptors (SMRT, Xu et al 2001, 2002). Fold activation of the PPARα-GW6471-SMRT transcriptional regulatory complex was measured in mammalian two-hybrid assays (Xu et al 2001). PPAR-RXR and RAR-RXR heterodimerization and activity were quantified using expression vectors for murine PPARα, RAR and RXR in CV-1 cells transfected with 1ug of reporter plasmid and 50-200ng of expression plasmid (DiRenzo et al 1997). DNA-dependent radioligand binding assays were conducted to quantify ligand binding in the assays described in DiRenzo et al (1997). X-ray crystallography has been used with limited success to describe the PIC while high-resolution electron microscopy is providing additional insights into the fully functionalized PIC when bound to the promotor and including all accessory molecules (Levine et al 2014). Effects of PPARα transactivation on expression of downstream genes been examined by a variety of methods, especially RT-qPCR (Kersten et al 2014). As a recommendation for investigating specific genes regulated by PPARα, as part of this KE, see the KEGG pathway for PPAR Signaling (map03320). In McMullen et al (2014), transcriptomic expression was investigated in human primary hepatocytes in time and dose series exposures to the PPARα agonist GW7647 where transcriptomic expression was measured using Affimetrix microarrays and ChIPseq was conducted after completing immunoprecipitation and quantified using Illumina HiSeq 2000 sequencing to find binding to PPRE within 50K bp of differentially expressed genes.

Taxonomic applicability:
Aspects of PPARα signaling have been observed to differ comparing human and rodent responses as described for Mus musculus (Kersten 2014) and Homo sapiens in clinical observations (Kersten 2014) and in in vitro assays (reviewed in Kersten 2014). Microarray-based comparative transcriptomic expression among mouse and human primary hepatocyte samples exposed to the PPARα agonist Wy14643 showed minor overlap in individual gene-level expression, however substantial overlap was observed at the pathway level (Rakshanderhroo et al 2009). In that study, most of the genes that were differentially expressed in common among human and mouse were involved in lipid metabolism, including CPT1A, HMGCS2, FABP1, ACSL1 and ADFP. Thus, in Rakshanderhroo et al (2009), evaluation of PPARα transactivation differences among human and mouse suggest expression for gene-transcripts involved in lipid metabolism tended to be the most conserved among species. (IMPORTANT NOTE: The results from Rakshanderhroo et al (2009) should be viewed with caution given that primary hepatocytes were obtained from 1 mouse per strain, only.) Feige et al (2010) found that mice with humanized PPARα were insensitive to the PPARα agonist pollutant, diethylhexyl phthalate (DEHP), where mRNA expression (measured by reverse transcriptase-qPCR) for genes involved in fatty-acid metabolism were not induced relative to wild type mice. (IMPORTANT NOTE: the results from Fiege et al (2010) show that DEHP is a weak partial agonist of PPARα. Additionally, the use of wild type versus mice with humanized PPARα for extrapolating species-to-species differences should be viewed with caution. Humanized receptor is not likely to interact with the same cofactors in mice relative to humans and the regulatory grammars may differ between among species that may further complicate the biochemistry.)

References:
Ahmed, W., Ziouzenkova, O., Brown, J., Devchand, P., Francis, S., Kadakia, M., Kanda, T., Orasanu, G., Sharlach, M., Zandbergen, F., Plutzky, J., 2007. PPARs and their metabolic modulation: new mechanisms for transcriptional regulation? J. Intern. Med. 262, 184-198.
Desvergne B, Wahli W (1999) Peroxisome proliferator-activated receptors: nuclear control of metabolism. Endocrine Reviews 20(5): 649-688.
DiRenzo, J., Soderstrom, M., Kurokawa, R., Ogliastro, M.H., Ricote, M., Ingrey, S., Horlein, A., Rosenfeld, M.G., Glass, C.K., 1997. Peroxisome proliferator-activated receptors and retinoic acid receptors differentially control the interactions of retinoid X receptor heterodimers with ligands, coactivators, and corepressors. Mol. Cell. Biol. 17, 2166-2176.
Evans RM, Barish GD, Wang YX: PPARs and the complex journey to obesity. Nat Med 2004, 10(4):355-361.
Feige, J.N., Gerber, A., Casals-Casas, C., Yang, Q., Winkler, C., Bedu, E., Bueno, M., Gelman, L., Auwerx, J., Gonzalez, F.J., Desvergne, B., 2010. The pollutant diethylhexyl phthalate regulates hepatic energy metabolism via species-specific PPARalpha-dependent mechanisms. Environ. Health Perspect. 118, 234-241.
Hihi, A.K., Michalik, L., Wahli, W., 2002. PPARs: transcriptional effectors of fatty acids and their derivatives. Cell Molec Life Sci 59, 790-798.
Janssen, A.W., Betzel, B., Stoopen, G., Berends, F.J., Janssen, I.M., Peijnenburg, A.A., Kersten, S., 2015. The impact of PPARalpha activation on whole genome gene expression in human precision cut liver slices. BMC Genomics 16, 760.
Kersten S. 2014. Integrated physiology and systems biology of PPARalpha. Molecular Metabolism 2014, 3(4):354-371.
Levine, M., Cattoglio, C., Tjian, R., 2014. Looping Back to Leap Forward: Transcription Enters a New Era. Cell 157, 13-25.
Liu, M.H., Li, J., Shen, P., Husna, B., Tai, E.S., Yong, E.L., 2008. A natural polymorphism in peroxisome proliferator-activated receptor-alpha hinge region attenuates transcription due to defective release of nuclear receptor corepressor from chromatin. Mol. Endocrinol. 22, 1078-1092.
McMullen, P.D., Bhattacharya, S., Woods, C.G., Sun, B., Yarborough, K., Ross, S.M., Miller, M.E., McBride, M.T., LeCluyse, E.L., Clewell, R.A., Andersen, M.E., 2014. A map of the PPARalpha transcription regulatory network for primary human hepatocytes. Chem. Biol. Interact. 209, 14-24.
Rakhshandehroo, M., Hooiveld, G., Muller, M., Kersten, S., 2009. Comparative analysis of gene regulation by the transcription factor PPARalpha between mouse and human. PLoS One 4, e6796.
Wolfrum C, Borrmann CM, Borchers T, Spener F (2001) Fatty acids and hypolipidemic drugs regulate peroxisome proliferator-activated receptors alpha - and gamma-mediated gene expression via liver fatty acid binding protein: a signaling path to the nucleus. Proc Natl Acad Sci USA 98(5):2323-2328.
Xu HE, Lambert MH, Montana VG, Plunket KD, Moore LB, Collins JL, Oplinger JA, Kliewer SA, Gampe RT, McKee DD et al: Structural determinants of ligand binding selectivity between the peroxisome proliferator-activated receptors. Proceedings of the National Academy of Sciences 2001, 98(24):13919-13924.
Xu HE, Stanley TB, Montana VG, Lambert MH, Shearer BG, Cobb JE, McKee DD, Galardi CM, Plunket KD, Nolte RT et al: Structural basis for antagonist-mediated recruitment of nuclear co-repressors by PPAR[alpha]. Nature 2002, 415(6873):813-817.